# CYTH1
Type: protein
Organism: Homo sapiens
Identifier: Q15438
Protein name: Cytohesin-1

Curated causal relations that act on it:
FYN (Tyrosine-protein kinase Fyn) up-regulates the activity of CYTH1 by phosphorylation.
  Evidence (PMID 26224309; Homo sapiens): Fyn directly binds, phosphorylates, and activates cytohesin-1.

PRKCD (Protein kinase C delta type) acts, with unknown effect, on CYTH1 by phosphorylation at Thr395 (RKKKVSStKRH), Ser394 (ARKKKVSsTKRH).
  Evidence (PMID 11438522; Homo sapiens, JURKAT E-6.1 cell): We show here that a serine/threonine motif within the short polybasic stretch of cytohesin-1 is phosphorylated by purified protein kinase C delta in vitro. Furthermore, the respective residues are also found to be phosphorylated after phorbol ester stimulation in vivo. Biochemical and functional analyses show that phosphorylated cytohesin-1 is able to tightly associate with the actin cytoskeleton, and we further demonstrate that phosphorylation of the protein is required for maximal leukocyte function antigen-1-mediated adhesion of Jurkat cells to intercellular adhesion molecule 1.